MNXR154889: BIOMASS RNA 1

Reaction: 500 1gRNA2 = 55.453765201942 UTP + 35.4443535092505 GTP + 32.2336741899886 CTP + 64.209285345676 ATP
Not balanced or not checked.
Compounds:
- 1gRNA2 (MNXM1091675; biggM:1gRNA2)
- UTP (MNXM1101474; chebi:46398), C9H11N2O15P3, charge -4, SMILES O=C1C=CN([C@@H]2O[C@H](COP(=O)([O-])OP(=O)([O-])OP(=O)([O-])[O-])[C@@H](O)[C@H]2O)C(=O)N1
- GTP (MNXM1103553; chebi:37565), C10H12N5O14P3, charge -4, SMILES NC1=NC2=C(N=CN2[C@@H]2O[C@H](COP(=O)([O-])OP(=O)([O-])OP(=O)([O-])[O-])[C@@H](O)[C@H]2O)C(=O)N1
- CTP (MNXM1103718; chebi:37563), C9H12N3O14P3, charge -4, SMILES NC1=NC(=O)N([C@@H]2O[C@H](COP(=O)([O-])OP(=O)([O-])OP(=O)([O-])[O-])[C@@H](O)[C@H]2O)C=C1
- ATP (MNXM3; chebi:30616), C10H12N5O13P3, charge -4, SMILES NC1=NC=NC2=C1N=CN2[C@@H]1O[C@H](COP(=O)([O-])OP(=O)([O-])OP(=O)([O-])[O-])[C@@H](O)[C@H]1O

The same reaction in each source database:
- BiGG BIOMASS_RNA_1 (BIOMASS RNA 1): 1gRNA2 = 0.128418570691352 ATP C10H12N5O13P3 + 0.0644673483799773 CTP C9H12N3O14P3 + 0.0708887070185011 GTP C10H12N5O14P3 + 0.110907530403884 UTP C9H11N2O15P3
